2,2-dimethylmalonyl-[ACP domain within AprA PKS] (cpd48724) in ModelSEED biochemistry

formula C19H31N3O11PR2S, charge -1; SMILES *[NH2+][C@@H](COP(=O)([O-])OCC(C)(C)[C@@H](O)C(=O)NCCC(=O)NCCSC(=O)C(C)(C)C(=O)[O-])C(*)=O

MetaCyc Dimethyl-malonyl-AprA

Formed in:
- 2 S-Adenosyl-L-methionine + malonyl-[ACP domain within AprA PKS] <=> 2 S-Adenosyl-homocysteine + 2 H+ + 2,2-dimethylmalonyl-[ACP domain within AprA PKS] (rxn58088)
Consumed in:
- S-Adenosyl-L-methionine + 2,2-dimethylmalonyl-[ACP domain within AprA PKS] <=> CO2 + S-Adenosyl-homocysteine + pivaloyl-[ACP domain within AprA PKS] (rxn57472)